A human signalling or metabolic network element (an asterisk marks a variant)

Definition:
K+ -- KCND -> K+(extracellular)

Steps:
(1) K+ (Potassium cation) is converted or moved to K+(extracellular) (Potassium cation) by KCND (KCND1, KCND2, KCND3).

Metabolites:
- Potassium cation (C00238)
- Potassium cation (C00238)

Genes:
- KCND1; potassium voltage-gated channel subfamily D member 1 (GeneID 3750)
- KCND2; potassium voltage-gated channel subfamily D member 2 (GeneID 3751)
- KCND3; potassium voltage-gated channel subfamily D member 3 (GeneID 3752)

This network is Transport of potassium.
KEGG network element N00974, Homo sapiens
Type: Reference

Network maps:
- Spinocerebellar ataxia (nt06462)

References:
- Humphries ES and Dart C. Neuronal and Cardiovascular Potassium Channels as Therapeutic Drug Targets: Promise and Pitfalls. J Biomol Screen 20:1055-73 (2015) doi:10.1177/1087057115601677
- Gonzalez C et al. K(+) channels: function-structural overview. Compr Physiol 2:2087-149 (2012) doi:10.1002/cphy.c110047
